CellML model, repository biosimulations/biosimulations-physiome: Weinstein_2000_AE1

Publication: PMID 10894785

This is the CellML description of the Weinstein 2000 quantitative model of AE1 (Cl/HCO3 exchanger)
renal ion transport kidney medullary collecting duct

Component concentrations
  values: HCO3_int = 26 mM, HCO3_ext = 26 mM, Cl_int = 29 mM, Cl_ext = 20 mM
  d(HCO3_int)/dtime = 0
  d(HCO3_ext)/dtime = 0
  d(Cl_int)/dtime = 0
  d(Cl_ext)/dtime = 1